N-acyl-15-methylhexadecasphing-4-enine-1-phosphocholine (cpd40256) in ModelSEED biochemistry

formula C23H46N2O6PR, charge 0; SMILES *C(=O)N[C@@H](COP(=O)([O-])OCC[N+](C)(C)C)[C@H](O)/C=C/CCCCCCCCCC(C)C

ChEBI 70775

Formed in:
- a 1,2-diacyl-sn-glycero-3-phosphocholine + N-acyl-15-methylhexadecasphing-4-enine <=> a 1,2-diacyl-sn-glycerol + N-acyl-15-methylhexadecasphing-4-enine-1-phosphocholine (rxn50289)
Consumed in:
- H2O + N-acyl-15-methylhexadecasphing-4-enine-1-phosphocholine <=> H+ + Phosphocholine + N-acyl-15-methylhexadecasphing-4-enine (rxn50308)